Caption: De novo nucleotide-sugar biosynthesis and interconversion pathway in fungi. Abbreviations: GDP-Fuc, GDP-fucose; GDP-Man, GDP-mannose; GER, GDP-fucose synthase; GMD, GDP-mannose 4,6-dehydratase; GMPP, mannose-1-phosphate guanylyltransferase; NRS/ER, 3,5-epimerase/4-reductase; RHM, UDP-Glc 4,6-dehydratase; UAP, UDP-GlcNAc pyrophosphorylase; UDP-Ara, UDP-arabinose; UDP-Gal, UDP-galactose; UDP-GalA, UDP-galacturonic acid; UDP-Galf, UDP-galactofuranose; UDP-GalNAc, UDP-N-acetylgalactosamine; UDP-Glc, UDP-glucose; UDP-GlcA, UDP-glucuronic acid; UDP-GlcNAc, UDP-N-acetylglucosamine; UDP-Rha, UDP-rhamnose; UDP-Xyl, UDP-xylose; UGD, UDP-Glc 6-dehydrogenase; UGE, UDP-Glc 4-epimerase; UGE*, UDP-Glc 4-epimerase/UDP-GlcNAc 4-epimerase; GAE, UDP-GlcA 4-epimerase; UGM, UDP-galactopyranose mutase; UGP, UDP-Glc pyrophosphorylase; UXE, UDP-Xyl epimerase; UXS, UDP-Xyl synthase.
Paper: Phylogenomic Analyses of Nucleotide-Sugar Biosynthetic and Interconverting Enzymes Illuminate Cell Wall Composition in Fungi. Julian Schwerdt, et al. mBio. 2021 Mar-Apr;12(2):e03540-20. PMC8092308, F2
Pathway figure: Phylogenomic Analyses of Nucleotide-Sugar Biosynthetic and Interconverting Enzymes Illuminate Cell Wall Composition in Fungi
